Organism: Mus musculus

Receptors in cell-cell communication lists:
Pilra (Paired immunoglobulin-like type 2 receptor alpha): listed by ConnectomeDB2025; PMID 21241660

Ligand: Pianp
Protein name: PILR alpha-associated neural protein